D-alanine biosynthesis: steps and enzymes across species

Class: Amino-acid biosynthesis. Curated in 343 organisms.

Sub-pathway: D-alanine from L-alanine
Step 1 of 1:
- Alanine racemase (EC 5.1.1.1), 317 proteins: L-alanine = D-alanine
- Alanine racemase, biosynthetic (EC 5.1.1.1), 12 proteins: L-alanine = D-alanine
- Alanine racemase 1 (EC 5.1.1.1), 11 proteins: L-alanine = D-alanine
- Alanine racemase 2 (EC 5.1.1.1), 8 proteins: L-alanine = D-alanine
- Alanine racemase 3 (EC 5.1.1.1), 2 proteins: L-alanine = D-alanine
- Alanine racemase, catabolic (EC 5.1.1.1), 2 proteins: L-alanine = D-alanine
- Serine/alanine racemase (EC 5.1.1.-, 5.1.1.1), 1 protein: L-alanine = D-alanine; L-serine = D-serine
